*Streptomycin Biosynthesis in Trypanosoma cruzi Dm28c
Subsystem of iIS312_Epimastigote, a genome-scale metabolic model of Trypanosoma cruzi Dm28c. It holds 1 reaction and 1 gene.

1. Myo-Inositol-1-phosphate synthase (MI1PSB)
   Beta D glucose 6 phosphate C6H11O9P → 1D-myo-Inositol 1-phosphate  (cytosol)
   Genes: TCDM_08270